Protein: NF1 (neurofibromin 1)
Species: Homo sapiens
Database: PhosphoSitePlus regulatory sites
Protein type: GAP; GAP, Ras; Motility/polarity/chemotaxis; Nucleolus; Tumor suppressor
UniProt: P21359-2

Modified sites with a known effect (6):
- T2554 phosphorylation: KMRRVAEtDYEMETQ | function: molecular association, regulation; activity, inhibited | protein binding: 14-3-3 beta (induced) | PMID 14741381
- S2576 phosphorylation: HPHLRKVsVSESNVL | function: molecular association, regulation; activity, inhibited | protein binding: 14-3-3 beta (induced) | PMID 14741381
- S2578 phosphorylation: HLRKVSVsESNVLLD | function: molecular association, regulation; activity, inhibited | protein binding: 14-3-3 beta (induced) | PMID 14741381
- S2580 phosphorylation: RKVSVSEsNVLLDEE | function: molecular association, regulation; activity, inhibited | protein binding: 14-3-3 beta (induced) | PMID 14741381
- S2808 phosphorylation: QKQRSAGsFKRNSIK | function: intracellular localization | note: Ran-dependent | PMID 26490262
- S2813 phosphorylation: AGSFKRNsIKKIV__ | function: molecular association, regulation; activity, inhibited | protein binding: 14-3-3 beta (induced) | PMID 14741381
